A human signalling or metabolic network element (an asterisk marks a variant)

## Definition
eIF2+GDP -- EIF2B -> eIF2+GTP == Met-tRNAi

## Steps
Step 1: eIF2+GDP ((EIF2S1+EIF2S2+EIF2S3)+GDP) is converted or moved to eIF2+GTP ((EIF2S1+EIF2S2+EIF2S3)+GTP) by EIF2B (EIF2B1+EIF2B2+EIF2B3+EIF2B4+EIF2B5).
Step 2: eIF2+GTP forms a complex with Met-tRNAi (TRX-CAT1-2, TRX-CAT1-1, TRX-CAT1-3, TRX-CAT1-4, TRX-CAT1-7, TRX-CAT1-8).

## Metabolites
* GDP (C00035)
* GTP (C00044)

## Genes
* EIF2S1; eukaryotic translation initiation factor 2 subunit 1 (GeneID 1965)
* EIF2S2; eukaryotic translation initiation factor 2 subunit 2 isoform 1 (GeneID 8894)
* EIF2S3; eukaryotic translation initiation factor 2 subunit 3 (GeneID 1968)
* EIF2B1; translation initiation factor eIF2B subunit alpha (GeneID 1967)
* EIF2B2; translation initiation factor eIF2B subunit beta (GeneID 8892)
* EIF2B3; translation initiation factor eIF2B subunit gamma isoform 1 (GeneID 8891)
* EIF2B4; translation initiation factor eIF2B subunit delta isoform 2 (GeneID 8890)
* EIF2B5; translation initiation factor eIF2B subunit epsilon (GeneID 8893)
* TRX-CAT1-2; tRNA-Met (GeneID 7210)
* TRX-CAT1-1; tRNA-Met (GeneID 100189015)
* TRX-CAT1-3; tRNA-Met (GeneID 100189094)
* TRX-CAT1-4; tRNA-Met (GeneID 100189040)
* TRX-CAT1-7; tRNA-Met (GeneID 100189315)
* TRX-CAT1-8; tRNA-Met (GeneID 100189255)

This network is Formation of the ternary complex (TC) for ribosomal translation initiation.
KEGG network element N02046, Homo sapiens
Type: Reference

## Network maps
* Integrated stress response (ISR) signaling pathway (nt06552)

## Pathways
* Integrated stress response (ISR) signaling pathway (hsa04156)

## References
* Marintchev A and Ito T. eIF2B and the Integrated Stress Response: A Structural and Mechanistic View. Biochemistry 59:1299-1308 (2020) doi:10.1021/acs.biochem.0c00132
* Holcik M. Could the eIF2alpha-Independent Translation Be the Achilles Heel of Cancer? Front Oncol 5:264 (2015) doi:10.3389/fonc.2015.00264
